# Cell division protein FtsX (ftsX, b3462, UniProt P0AC30)

Organism: Escherichia coli K-12 MG1655
General function: cell division
Specific function: Part of the ABC transporter FtsEX involved in cellular division. Important for assembly or stability of the septal ring. Encoded in an operon consisting of genes ftsY, ftsE and ftsX.

## Gene Ontology
Function: cell cycle; cell division; cell division site; Gram-negative-bacterium-type cell wall; integral component of membrane; plasma membrane